NFKB and Pancreatic Cancer; Chapter and Verse
NF-κB and Pancreatic Cancer; Chapter and Verse. John Silke, et al. Cancers (Basel). 2021 Sep;13(18):4510. PMC8469693, F3

The canonical and non-canonical NF-κB signalling pathways. Simplified diagrams of NF-κB signaling, (left): Stimulation of TOLL-like receptors (TLRs), infection or ligand binding (e.g., TNF) to cell surface receptors (e.g., TNF-R1) trigger c-REL, NF-κB1 (p105/p50) or p65/RelA and activation of the inhibitory IKK (IκB kinase) complex. This complex is recruited to adaptor proteins (TRAFs or RIP kinases (dashed arrows)), activating the IKK complex, resulting in phosphorylation of Iκ proteins, priming them for ubiquitination and proteasome degradation. NF-κB dimers (NF-κB1 (p50) and c-Rel pairing with RelA/p65) enter the nucleus and bind to target gene κB sites. The non-canonical NF-κB pathway, (right); is activated by members of the TNF-R family (e.g., LTβR, BAFFR, CD40, RANK) by NIK mediated activation of an IKK kinase complex which in turn phosphorylates p100-NF-κB2 leading to its limited proteolysis to produce the p52 form of NF-κB2. Entry of p52-NF-κB2/RELB heterodimers into the nucleus follows, regulating target gene expression. AgR (antigen receptor), LTβR (lymphotoxin β receptor), BAFF/R (B cell activating factor), RANK (receptor activator for NF-κB).

Text mining of the figure suggests these Homo sapiens genes: IL16, IK, BCR, LTBR, LTB, RELB
